Relations of Homo sapiens LYPD2 in Comparative Toxicogenomics Database, through Pathway Commons

LYPD2 is affected by Aflatoxin B2 alpha [PMID 30157460]; Arsenic [PMID 32525701]; aflatoxin B1 [PMID 30157460]; benzo[a]pyrene [PMID 27901495]; benzo[e]pyrene [PMID 30157460]; diazinon [PMID 22964155]; methapyrilene [PMID 30157460]; sodium arsenite [PMID 34032870]; urethane [PMID 28818685]; valproic acid [PMID 29154799].